campesterol,NADPH---hemoprotein reductase:oxygen 22S-oxidoreductase (hydroxylating)
KEGG reaction R07445

## Equation
Campesterol + Oxygen + [Reduced NADPH---hemoprotein reductase] <=> 22alpha-Hydroxy-campesterol + [Oxidized NADPH---hemoprotein reductase] + H2O

## Compounds
* H2O (C00001, H2O)
* Oxygen (C00007, O2)
* Campesterol (C01789, C28H48O)
* [Reduced NADPH---hemoprotein reductase] (C03024)
* [Oxidized NADPH---hemoprotein reductase] (C03161)
* 22alpha-Hydroxy-campesterol (C15795, C28H48O2)

## Substrate-product pairs
* Campesterol / 22alpha-Hydroxy-campesterol (RC00773)

## Pathways
* Brassinosteroid biosynthesis (map00905)
* Metabolic pathways (map01100)
* Biosynthesis of secondary metabolites (map01110)

## Modules
* Castasterone biosynthesis, plants, campesterol => castasterone (M00371)

## Enzymes
* steroid 22S-hydroxylase (EC 1.14.14.178)
* (EC 1.14.13.-)

## Orthologs
* steroid 22S-hydroxylase (CYP90B, DWF4, K09587): Arabidopsis DWF4
* steroid 22S-hydroxylase (CYP724, D11, K12639): Arabidopsis CYP724A1

## Cross-references
* RHEA: 69838
